BN and GBN results from synthetic data, using one perturbation per sample
LEARNING CYCLIC SIGNALING PATHWAY STRUCTURES WHILE MINIMIZING DATA REQUIREMENTS. K. SACHS, et al. Pac Symp Biocomput. :63-74. PMC4230695, F3

BN and GBN results from synthetic data, using one perturbation per sample. BN results are shown on the left, GBN results on the right. Broken arrows are noncausal. Missed edges are not indicated; the BN model misses 4 edges and contains 7 extra edges, the GBN model misses 2 edges and shifts the Erk → Grb2Sos edge as before. It also contains one noncausal edge.
